Curated chemical-gene interactions, Comparative Toxicogenomics Database
Organism: Rattus norvegicus

The compound results in increased expression of protein:
- Fshb, Lhb (PMID 31165171)

The compound results in decreased expression of mRNA:
- Hes1 (PMID 29529279)

Effects on cell and tissue processes:
- [the compound results in decreased Notch signaling pathway] which results in decreased bone development, in Cancellous Bone (PMID 29529279)
- [the compound results in decreased Notch signaling pathway] which results in decreased cartilage development, in Epiphyses, Hyaline Cartilage (PMID 29529279)
- [the compound results in decreased Notch signaling pathway] which results in decreased lymphocyte differentiation, in Lymph Nodes, B-Lymphocytes, T-Lymphocytes (PMID 29529279)
- [the compound results in decreased Notch signaling pathway] which results in decreased lymphocyte differentiation, in Spleen, B-Lymphocytes, T-Lymphocytes (PMID 29529279)
- the compound affects pituitary gland development, in Pituitary Gland (PMID 31165171)
- the compound affects regulation of follicle-stimulating hormone secretion, in Serum (PMID 31165171)
- the compound affects regulation of luteinizing hormone secretion, in Serum (PMID 31165171)

Compound: BMS 708163 (MeSH C554092)
